# Prefoldin co-chaperone
Type: complex
Organism: Homo sapiens
Identifier: SIGNOR-C513
Members: PFDN6, PFDN1, VBP1, PFDN5, PFDN4, PFDN2

Targets:
- Prefoldin co-chaperone (complex) up-regulates Chaperone-mediated protein folding (phenotype). PMID 32699605